ZC3H7B (Homo sapiens): relations recorded in Comparative Toxicogenomics Database

ZC3H7B is affected by 3,3',5-triiodo-L-thyronine [PMID 23397585]; Arsenic Trioxide [PMID 20458559]; FR900359 [PMID 37730182]; N(alpha)-methyl-L-tryptophan [PMID 31054353]; aflatoxin B1 [PMID 30157460]; aristolochic acid A [PMID 33212167]; benzo[a]pyrene [PMID 22316170, 27901495, 30157460]; cadmium atom [PMID 35301059]; caffeine [PMID 35688186]; cobalt dichloride [PMID 19320972]; dicrotophos [PMID 28302478]; doxorubicin [PMID 29803840]; formaldehyde [PMID 23649840]; ivermectin [PMID 32959892]; methylmercury chloride [PMID 28001369]; paracetamol [PMID 22230336]; ribonucleotide; silicon dioxide [PMID 23806026]; sodium arsenite [PMID 30528433]; trichostatin A [PMID 24935251, 28542535]; valproic acid [PMID 25979313, 29154799].